Organism: Homo sapiens

Regulation collected from pathway and interaction resources:
- TLR4 (Toll-like receptor 4) activates [this gene product] [Cui2007, HINT, HPRD, InnateDB, IntAct, Lit-BM-17, Macrophage, SIGNOR, SPIKE, Wang; PMID 11526399, 11544529, 12646618, 14517278, 17258210, 18221795, 19717524, 20048342, 21829704, 21873236, 21903422, 22139835, 24265315, 17635639, 16410796, 17145710]
- BTK (Tyrosine-protein kinase BTK) inhibits [this gene product] [HPRD, InnateDB, PhosphoPoint, PhosphoSite, REACH, RLIMS-P, SPIKE, iPTMnet; PMID 12724322, 16415872, 16439361, 24840642, 18070880, 34305934, 19775907]
- TLR2 (Toll-like receptor 2) activates [this gene product] [Cui2007, HINT, InnateDB, Lit-BM-17, SIGNOR, Wang; PMID 17258210, 18221795, 19717524, 22673208, 22664090]
- IRAK1 (Interleukin-1 receptor-associated kinase 1) acts on [this gene product] [HINT, InnateDB, IntAct, REACH, Sparser, iPTMnet; PMID 21903422, 33961781, 28225045, 34305934]
- IRAK2 (Interleukin-1 receptor-associated kinase-like 2) acts on [this gene product] [HINT, HPRD, InnateDB, Macrophage, PhosphoPoint, SPIKE; PMID 11544529, 21903422, 17145710]
- IRAK4 (Interleukin-1 receptor-associated kinase 4) acts on [this gene product] [HINT, InnateDB, Lit-BM-17, REACH, iPTMnet; PMID 18221795, 21903422, 34305934]
- CASP1 (Caspase-1) activates [this gene product] [HINT, InnateDB, Wang; PMID 17360653, 20048342]
- EIF2AK2 (Interferon-induced, double-stranded RNA-activated protein kinase) acts on [this gene product] [Cui2007, HPRD, InnateDB, PhosphoPoint, Wang; PMID 11526399]
- PRKCD (Protein kinase C delta type) acts on [this gene product] [InnateDB, PhosphoSite; PMID 24840642]
- RNF216 (E3 ubiquitin-protein ligase RNF216) inhibits [this gene product] [InnateDB, SIGNOR; PMID 16968706]
- TLR1+TLR2 complex activates [this gene product] [SPIKE; PMID 16410796]
- TLR2+TLR6 complex activates [this gene product] [SPIKE; PMID 16410796]
- TLR9 (Toll-like receptor 9) activates [this gene product] [SIGNOR; PMID 22664090]
- Signalling regulators without a cited paper, each inhibits [this gene product]: SIGIRR [Wang]
- AR (Androgen receptor) regulates transcription of [this gene product] [HTRIdb; PMID 20610535]
- hsa-miR-145 targets the mRNA of [this gene product] [miRTarBase; PMID 19898489]
- Phosphorylation at Tyr86 by BTK [PhosphoSite, REACH, RLIMS-P; PMID 24840642, 34305934]
- Phosphorylation at Tyr106 by BTK [PhosphoSite, REACH, RLIMS-P; PMID 24840642, 34305934]; PRKCD [PhosphoSite]
- Phosphorylation at Tyr187 by BTK [PhosphoSite]
- Binding partners, no direction known: CD247 [HPRD, SPIKE; PMID 11572860, 16189514]; DNAJC3 [HPRD, InnateDB; PMID 11526399]; SOCS1 [BioGRID, HPRD, InnateDB; PMID 16415872]; [this gene product] [HINT, InnateDB, Lit-BM-17; PMID 11526399, 11544529, 12888566, 17258210, 21873236, 24275656, 28759049]; TLR1 [Cui2007, InnateDB, Wang; PMID 19717524, 22673208]; TLR6 [Cui2007, Wang]; TMED7 [HINT, InnateDB; PMID 12721283, 14517278]; TOLLIP [Cui2007, Wang]

Intercellular roles and location: intracellular, plasma membrane, receptor
SIGNOR pathways: EBV infection; Innate Immune Response; Toll like receptors
NetPath pathways: Advanced glycation end-products (AGE/RAGE)

Target: TIRAP
Identifier: P58753
Protein name: Toll/interleukin-1 receptor domain-containing adapter protein